Pentose phosphate pathway disease

Organism: Homo sapiens
Source: Reactome R-HSA-6791465

Part of: Diseases of carbohydrate metabolism
Child pathways:
- TALDO1 deficiency: failed conversion of SH7P, GA3P to Fru(6)P, E4P
- TALDO1 deficiency: failed conversion of Fru(6)P, E4P to SH7P, GA3P
- RPIA deficiency: failed conversion of R5P to RU5P
- RPIA deficiency: failed conversion of RU5P to R5P

Mutant forms of two enzymes of the pentose phosphate pathway have been associated with disease in humans. A mutation in ribose-5-phosphate isomerase (RPIA), which normally mediates the reversible interconversion of D-ribulose-5-phosphate and ribose-5-phosphate, has been associated with a slowly progressive leukoencephalopathy, and mutations in transaldolase 1 (TALDO1), which normally mediates the reversible interconversion of D-fructose 6-phosphate and D-erythrose-4-phosphate to form sedoheptulose-7-phosphate and D-glyceraldehyde-3-phosphate, have been associated with congenital liver disease (Wamelink et al. 2008).
Evidence (PubMed): 18987987

Participating genes (sub-pathways included) (2): RPIA, TALDO1